15-demethoxy-aclacinomycin A (cpd32235) in ModelSEED biochemistry

formula C41H51NO15, charge 0, mass 797.852; SMILES CC[C@@]1(O)C[C@H](O[C@H]2C[C@H]([NH+](C)C)[C@H](O[C@H]3C[C@H](O)[C@H](O[C@H]4CCC(=O)[C@H](C)O4)[C@H](C)O3)[C@H](C)O2)c2c(cc3c(c2O)C(=O)c2c(O)cccc2C3=O)[C@H]1C(=O)[O-]; InChIKey FZXGUTZRXQXBMU-UFJKXKKKSA-N

MetaCyc CPD-15785

Formed in:
- H2O + Aclacinomycin A <=> H+ + Methanol + 15-demethoxy-aclacinomycin A (rxn47767)
Consumed in:
- O2 + H+ + Donor-H2 + 15-demethoxy-aclacinomycin A <=> H2O + CO2 + Acceptor + 10-decarboxymethyl, 10-hydroxyaclacinomycin A (rxn46028)